Curated chemical-gene interactions, Comparative Toxicogenomics Database
Organism: Homo sapiens

Interactions in context:
- CES1 protein binds to and results in increased hydrolysis of the compound (PMID 16282638)
- CES1 protein results in increased hydrolysis of the compound (PMID 11950785)
- CES3 protein results in increased hydrolysis of the compound (PMID 11950785)

Compound: 4-nitrophenyl butyrate (MeSH C033592)
